MNXR154828: Glucuronidation of atorvastatin to atorvastatin acyl glucuronide (G2) in hepatocytes

Reaction: UDP + Atorvastatin-acyl-glucuronide / G2 = UDP-alpha-D-glucuronate + Atorvastatin-acid
Mass and charge balanced.
Compounds:
- UDP (MNXM1102128; chebi:58223), C9H11N2O12P2, charge -3, SMILES O=C1C=CN([C@@H]2O[C@H](COP(=O)([O-])OP(=O)([O-])[O-])[C@@H](O)[C@H]2O)C(=O)N1
- Atorvastatin-acyl-glucuronide / G2 (MNXM744658; biggM:atvacylgluc), C39H43FN2O11, charge 0, SMILES CC(C)C1=C(C(=O)NC2=CC=CC=C2)C(C2=CC=CC=C2)=C(C2=CC=C(F)C=C2)N1CCC(O)CC(O)CC(=O)OC1OC(C(=O)O)C(O)C(O)C1O
- UDP-alpha-D-glucuronate (MNXM1104890; chebi:58052), C15H19N2O18P2, charge -3, SMILES O=C1C=CN([C@@H]2O[C@H](COP(=O)([O-])OP(=O)([O-])O[C@H]3O[C@H](C(=O)[O-])[C@@H](O)[C@H](O)[C@H]3O)[C@@H](O)[C@H]2O)C(=O)N1
- Atorvastatin-acid (MNXM1368376; biggM:atvacid), C33H35FN2O5, charge 0, SMILES CC(C)C1=C(C(=O)NC2=CC=CC=C2)C(C2=CC=CC=C2)=C(C2=CC=C(F)C=C2)N1CCC(O)CC(O)CC(=O)O

The same reaction in each source database:
- BiGG ATVACYLGLUChc (Glucuronidation of atorvastatin to atorvastatin acyl glucuronide (G2) in hepatocytes): UDP C9H11N2O12P2 + Atorvastatin-acyl-glucuronide / G2 = UDP-D-glucuronate + Atorvastatin-acid
- VMH ATVACYLGLUChc: UDP-D-glucuronate + atorvastatin-acid => UDP + atorvastatin-acyl-glucuronide / G2
